Reaction: an L-prolyl-[PigG prolyl-carrier protein] (MNXM148318) + 2 an oxidized electron-transfer flavoprotein (MNXM53428) = a 1H-pyrrole-2-carbonyl-[PigG prolyl-carrier protein] (MNXM148495) + 2 a reduced electron-transfer flavoprotein (MNXM2229)
Not balanced or not checked.

The same reaction in each source database:
- MetaCyc: an L-prolyl-[PigG prolyl-carrier protein] + 2 an oxidized electron-transfer flavoprotein + H+ => a 1H-pyrrole-2-carbonyl-[PigG prolyl-carrier protein] + 2 a reduced electron-transfer flavoprotein

Names: L-prolyl-[peptidyl-carrier protein] dehydrogenase
EC numbers: 1.3.8.14 (L-prolyl-[peptidyl-carrier protein] dehydrogenase)
Source identifiers: MetaCyc RXN-15780
MetaNetX MNXR119612
